ATP spreads inflammation to other limbs through crosstalk between sensory neurons and interneurons
ATP spreads inflammation to other limbs through crosstalk between sensory neurons and interneurons. Rie Hasebe, et al. J Exp Med. 2022 Jun 6;219(6):e20212019. PMC9117706, F5

A schematic model for spreading inflammation. ATP induced by activation of the IL-6 amplifier in Col1a+ non-immune cells in one side of the ankle joint (left side) activates Nav1.8+TRPV1± sensory neurons, which stimulate the regional sensory neural pathway involving the lower thoracic spinal cord that contains proenkephalin+ interneurons. On the contralateral side (right side), the response of sensory neurons in L4–L6 DRGs releases ATP, which induces inflammatory mediators, including cytokines and chemokines, by activating the IL-6 amplifier in Col1a+ non-immune cells, including fibroblasts and endothelial cells, through P2RX7.
